Organism: Homo sapiens

Complexes listed under this subunit:
1. [this subunit] x4 [PDB; PDB:4qu7]

Subunit: GRSF1